# ornithine lipid biosynthesis (PWY-6818)

Organism: Pseudomonas aeruginosa PAO1
Source: PAMDB

## Proteins
OlsB (olsB, PA4350); OlsA (olsA, PA4351); Acyl carrier protein (acpP, PA2966)

## Metabolites
Hydrogen ion; L-ornithine